Metabolic pathways of 1,25(OH)2D and 27HC synthesis
Vitamin D supplementation decreases serum 27-hydroxycholesterol in a pilot breast cancer trial. Catherine C. Going, et al. Breast Cancer Res Treat. 2018 Feb;167(3):797-802. PMC6381934, Fig. 1

Metabolic pathways of 1,25(OH)2D and 27HC synthesis. Vitamin D is converted to 25-hydroxyvitamin D (25OHD) by the cytochrome P450s CYP2R1 and, to a lesser extent, CYP27A1 in the liver. 25OHD is the primary metabolite of vitamin D found in the circulation and is clinically used as the best indicator of vitamin D status. 25OHD can be 1-α-hydroxylated by CYP27B1 to form 1,25(OH)2D in the kidney as part of maintaining blood mineral homeostasis, or locally in many tissues, including breast cancer cells. 1,25(OH)2D acts as an anti-cancer agent via regulation of multiple pathways associated with cancer growth and progression. One such pathway may be that of cholesterol metabolism into 27-hydroxycholesterol (27HC), a selective estrogen receptor modulator that promotes ER+ breast cancer growth and metastasis. 1,25(OH)2 inhibits its synthesizing enzyme, CYP27B1, and we hypothesize that 1,25(OH)2D may also inhibit CYP27A1 (*), the synthesizing enzyme of 27HC, which is similar in structure and function to CYP27B1

Possible Homo sapiens genes, matched automatically to the figure's text: CYP2R1, CYP27A1, CYP27B1, CYP24A1, CYP7B1
